LMAN1 (Homo sapiens): relations recorded in Comparative Toxicogenomics Database
This database curates links between chemicals and genes. Its gene-to-gene pairs are inferred by rule, often only because both genes are linked to the same chemical, so the cited papers may not show a direct effect.

LMAN1 has its expression controlled by FGF2 [PMID 37664457]; NOG [PMID 27188386].
LMAN1 is affected by 1-nitropyrene [PMID 19041380]; 17beta-hydroxy-5alpha-androstan-3-one [PMID 29581250]; 2,3,7,8-tetrachlorodibenzodioxine [PMID 16443690, 18495758, 20959002, 21724226, 23152189]; 4,4'-sulfonyldiphenol [PMID 31945527]; Bisphenol B [PMID 34186270]; Lactic Acid [PMID 30851411]; N(alpha)-methyl-L-tryptophan [PMID 31054353]; N-methyl-4-phenylpyridinium [PMID 12710931]; U0126 [PMID 12710931]; all-trans-retinoic acid [PMID 33167477]; aristolochic acid A [PMID 33212167]; atrazine [PMID 22378314, 25929836]; belinostat [PMID 26272509]; benzo[a]pyrene [PMID 15034205, 20106945, 21632981]; bisphenol A [PMID 25181051, 33670352, 34186270, 37567409]; bisphenol F [PMID 34186270]; cyclosporin A [PMID 20106945, 27989131]; diuron [PMID 35967413]; dorsomorphin [PMID 27188386]; doxorubicin [PMID 29803840]; entinostat [PMID 26272509, 27188386]; formaldehyde [PMID 23649840]; geldanamycin [PMID 26705709]; ivermectin [PMID 32959892]; mercury dibromide [PMID 26272509, 27188386].
LMAN1 is affected by methyl methanesulfonate [PMID 23649840]; methylmercury chloride [PMID 28001369]; p-chloromercuribenzoic acid [PMID 26272509]; panobinostat [PMID 26272509, 27188386]; perfluorooctane-1-sulfonic acid [PMID 27153767]; phenobarbital [PMID 35881160]; phenylmercury acetate [PMID 26272509, 27188386]; quercetin [PMID 21632981]; sodium arsenite [PMID 28595984, 34032870]; sunitinib [PMID 31533062]; thapsigargin [PMID 15292203]; trichostatin A [PMID 24935251, 26272509, 27188386]; tunicamycin [PMID 17127020, 22378314]; valproic acid [PMID 17963808, 23179753, 23527032, 25979313, 26272509, 27188386 and 1 more].